Reaction: Oleoyl-CoA + 1-Oleoyl-lysophosphatidate <-> Coenzyme A + Dioleoyl phosphatidic acid (SABIO-RK)
MetaNetX Reaction: MNXR172667

Homo sapiens: 1-acylglycerol-3-phosphate O-acyltransferase (EC 2.3.1.51), AGPAT2 (O15120). Source: Substrate specificity of lysophosphatidic acid acyltransferase beta -- evidence from membrane and whole cell assays (PMID 16369050).
  - Oleoyl-CoA + 1-Oleoyl-lysophosphatidate => Dioleoyl phosphatidic acid + Coenzyme A; rate law Michaelis-Menten; recombinant; pH 7.5, 37 °C; concentration(1-Oleoyl-lysophosphatidate) 0 to 1.25e-05 M, Km(1-Oleoyl-lysophosphatidate) 2e-06 M, concentration(unknown compound) 0.0001 mg/ml, concentration(Oleoyl-CoA) 5e-06 M, Vmax 3.333e-06 mol s^-1 g^-1
  - 1-Oleoyl-lysophosphatidate + Oleoyl-CoA => Coenzyme A + Dioleoyl phosphatidic acid; rate law Michaelis-Menten; recombinant; pH 7.5, 37 °C; concentration(unknown compound) 0.0001 mg/ml, concentration(Oleoyl-CoA) 0 to 5e-06 M, concentration(1-Oleoyl-lysophosphatidate) 0.0002 M, Km(Oleoyl-CoA) 4e-07 M, Vmax 3.5e-06 mol s^-1 g^-1
Homo sapiens: 1-acylglycerol-3-phosphate O-acyltransferase (EC 2.3.1.51), GPAT3 (Q53EU6). Source: Functional characterization of the human 1-acylglycerol-3-phosphate-O-acyltransferase isoform 10/glycerol-3-phosphate acyltransferase isoform 3 (PMID 19318427).
  - 1-Oleoyl-lysophosphatidate + Oleoyl-CoA => Coenzyme A + Dioleoyl phosphatidic acid; rate law Michaelis-Menten; recombinant; pH 7.4, 37 °C; concentration(Oleoyl-CoA) 1e-06 to 0.0008 M, concentration(1-Oleoyl-lysophosphatidate) 1e-05 M, Vmax/Km(Oleoyl-CoA) 0.3667 l g^-1 s^-1, Vmax 1e-06 mol s^-1 g^-1, Km(Oleoyl-CoA) 2.7e-06 M
  - 1-Oleoyl-lysophosphatidate + Oleoyl-CoA => Coenzyme A + Dioleoyl phosphatidic acid; rate law Michaelis-Menten; recombinant; pH 7.4, 37 °C; concentration(1-Oleoyl-lysophosphatidate) 0 to 8e-05 M, concentration(Oleoyl-CoA) 5e-05 M, Vmax/Km(1-Oleoyl-lysophosphatidate) 0.025 l g^-1 s^-1, Km(1-Oleoyl-lysophosphatidate) 9.2e-06 M, Vmax 2.365e-07 mol s^-1 g^-1
Homo sapiens: 1-acylglycerol-3-phosphate O-acyltransferase (EC 2.3.1.51), AGPAT3 (Q9NRZ7). Source: Enzymatic activities of the human AGPAT isoform 3 and isoform 5: localization of AGPAT5 to mitochondria (PMID 21173190).
  - Oleoyl-CoA + 1-Oleoyl-lysophosphatidate => Coenzyme A + Dioleoyl phosphatidic acid; rate law Michaelis-Menten; recombinant; pH 7.4, 37 °C; Vmax 1.058e-07 mol s^-1 g^-1, concentration(Oleoyl-CoA) 5e-05 M, concentration(unknown compound) 0.5 mg/ml, concentration(1-Oleoyl-lysophosphatidate) 0 to 8e-05 M, Vmax/Km(1-Oleoyl-lysophosphatidate) 0.02217 l g^-1 s^-1, Km(1-Oleoyl-lysophosphatidate) 4.78e-06 M
  - 1-Oleoyl-lysophosphatidate + Oleoyl-CoA => Dioleoyl phosphatidic acid + Coenzyme A; rate law Michaelis-Menten; recombinant; pH 7.4, 37 °C; Vmax 1.233e-08 mol s^-1 g^-1, Vmax/Km(Oleoyl-CoA) 0.0006667 l g^-1 s^-1, concentration(Oleoyl-CoA) 0 to 0.0002 M, concentration(unknown compound) 0.5 mg/ml, Km(Oleoyl-CoA) 2.153e-05 M, concentration(1-Oleoyl-lysophosphatidate) 1e-05 M
Homo sapiens: 1-acylglycerol-3-phosphate O-acyltransferase (EC 2.3.1.51), AGPAT5 (Q9NUQ2). Source: Enzymatic activities of the human AGPAT isoform 3 and isoform 5: localization of AGPAT5 to mitochondria (PMID 21173190).
  - 1-Oleoyl-lysophosphatidate + Oleoyl-CoA => Coenzyme A + Dioleoyl phosphatidic acid; rate law Michaelis-Menten; recombinant; pH 6.5, 30 °C; Vmax/Km(1-Oleoyl-lysophosphatidate) 0.007333 l g^-1 s^-1, Vmax 4.033e-08 mol s^-1 g^-1, concentration(1-Oleoyl-lysophosphatidate) 0 to 8e-05 M, Km(1-Oleoyl-lysophosphatidate) 5.52e-06 M, concentration(Oleoyl-CoA) 5e-05 M, concentration(unknown compound) 0.5 mg/ml
  - 1-Oleoyl-lysophosphatidate + Oleoyl-CoA => Coenzyme A + Dioleoyl phosphatidic acid; rate law Michaelis-Menten; recombinant; pH 6.5, 30 °C; concentration(unknown compound) 0.5 mg/ml, Vmax/Km(Oleoyl-CoA) 0.001333 l g^-1 s^-1, concentration(1-Oleoyl-lysophosphatidate) 1e-05 M, Vmax 2.033e-08 mol s^-1 g^-1, Km(Oleoyl-CoA) 1.63e-05 M, concentration(Oleoyl-CoA) 0 to 0.0002 M